Compound: Limonoate
KEGG compound C01593

[Properties]
- Formula: C26H34O10
- Exact mass: 506.2152
- Mol weight: 506.54

[Reactions]
- Limonoate D-ring-lactone + H2O <=> Limonoate (R03624, EC 3.1.1.36)

[Cross-references]
- PubChem: 4748
- ChEBI: 16419
- J-GLOBAL: J697.598D
